Ortholog: neamine transaminase / 2'-deamino-2'-hydroxyneamine transaminase
KEGG ortholog K20568
Symbol: kacL
EC: 2.6.1.93, 2.6.1.94

[Reactions catalysed]
Neamine + 2-Oxoglutarate <=> 6'-Dehydro-6'-oxoparomamine + L-Glutamate (R08897)
2'-Deamino-2'-hydroxyneamine + 2-Oxoglutarate <=> 2'-Deamino-2'-hydroxy-6'-dehydroparomamine + L-Glutamate (R10094)
Kanamycin A + 2-Oxoglutarate <=> 6'-Oxokanamycin X + L-Glutamate (R11269)
Kanamycin B + 2-Oxoglutarate <=> 6'-Oxokanamycin C + L-Glutamate (R11270)

[Pathways]
Neomycin, kanamycin and gentamicin biosynthesis (map00524)
Biosynthesis of secondary metabolites (map01110)

[Functional classification]
Enzymes > 2. Transferases > 2.6  Transferring nitrogenous groups > 2.6.1  Transaminases > 2.6.1.93  neamine transaminase
Enzymes > 2. Transferases > 2.6  Transferring nitrogenous groups > 2.6.1  Transaminases > 2.6.1.94  2'-deamino-2'-hydroxyneamine transaminase

[Cross-references]
COG: COG0001

[References]
Kharel MK et al. A gene cluster for biosynthesis of kanamycin from Streptomyces kanamyceticus: comparison with gentamicin biosynthetic gene cluster. Arch Biochem Biophys 429:204-14 (2004) doi:10.1016/j.abb.2004.06.009
Park JW et al. Discovery of parallel pathways of kanamycin biosynthesis allows antibiotic manipulation. Nat Chem Biol 7:843-52 (2011) doi:10.1038/nchembio.671
